16alpha,17alpha-estriol + UDP-alpha-D-glucuronate = 16alpha,17alpha-estriol 16-O-(beta-D-glucuronate) + UDP + H(+)
Rhea reaction RHEA:52920

Left side:
- 16alpha,17alpha-estriol [17-epiestriol]: CHEBI:42156; formula C18H24O3, charge 0; SMILES C[C@]12CC[C@@H]3c4ccc(O)cc4CC[C@H]3[C@@H]1C[C@@H](O)[C@H]2O
- UDP-alpha-D-glucuronate [UDP-α-D-glucuronate(3−)]: CHEBI:58052; formula C15H19N2O18P2, charge -3; SMILES O=C([O-])[C@H]1O[C@H](OP(=O)([O-])OP(=O)([O-])OC[C@H]2O[C@@H](n3ccc(=O)[nH]c3=O)[C@H](O)[C@@H]2O)[C@H](O)[C@@H](O)[C@@H]1O
Right side:
- 16alpha,17alpha-estriol 16-O-(beta-D-glucuronate) [17-epiestriol 16-O-(β-D-glucuronide)(1−)]: CHEBI:136884; formula C24H31O9, charge -1; SMILES C[C@]12CC[C@@H]3c4ccc(O)cc4CC[C@H]3[C@@H]1C[C@@H](O[C@@H]1O[C@H](C(=O)[O-])[C@@H](O)[C@H](O)[C@H]1O)[C@H]2O
- UDP [UDP(3−)]: CHEBI:58223; formula C9H11N2O12P2, charge -3; SMILES O=c1ccn([C@@H]2O[C@H](COP(=O)([O-])OP(=O)([O-])[O-])[C@@H](O)[C@H]2O)c(=O)[nH]1
- H(+) [hydron]: CHEBI:15378; formula H, charge 1; SMILES [H+]
Reaction SMILES (left to right): [H][C@@]12CCC3=CC(O)=CC=C3[C@@]1([H])CC[C@]1(C)[C@H](O)[C@H](O)C[C@@]21[H].O=C1C=CN([C@@H]2O[C@H](COP(=O)([O-])OP(=O)([O-])O[C@H]3O[C@H](C(=O)[O-])[C@@H](O)[C@H](O)[C@H]3O)[C@@H](O)[C@H]2O)C(=O)N1>>[H][C@@]12CCC3=CC(O)=CC=C3[C@@]1([H])CC[C@]1(C)[C@H](O)[C@H](O[C@@H]3O[C@H](C(=O)[O-])[C@@H](O)[C@H](O)[C@H]3O)C[C@@]21[H].O=C1C=CN([C@@H]2O[C@H](COP(=O)([O-])OP(=O)([O-])[O-])[C@@H](O)[C@H]2O)C(=O)N1.[H+]
Status: approved, chemically balanced.
Gene Ontology function: GO:0015020 glucuronosyltransferase activity
Specific form of: alcohol glucuronate acceptor + UDP-alpha-D-glucuronate = a beta-D-glucuronoside + UDP + H(+) (RHEA:63692)

Enzymes curated in Swiss-Prot (5 proteins, 3 organisms):
- Homo sapiens (Human): UGT2A1, UDP-glucuronosyltransferase 2A1 (P0DTE4; physiological direction left-to-right; experimental; PMID:23288867); UGT2B7, UDP-glucuronosyltransferase 2B7 (P16662; physiological direction left-to-right; experimental; PMID:23288867)
- Mus musculus (Mouse): Ugt2a1, UDP-glucuronosyltransferase 2A1 (Q80X89; physiological direction left-to-right; by similarity)
- Rattus norvegicus (Rat): Ugt2a1, UDP-glucuronosyltransferase 2A1 (P36510; physiological direction left-to-right; by similarity); Ugt2b7, UDP-glucuronosyltransferase 2B7 (Q62789; physiological direction left-to-right; by similarity)

Literature: PMID:23288867
